lipstatin
Homo sapiens, Comparative Toxicogenomics Database, MeSH C054164

Lipstatin analog results in increased phosphorylation of protein:
- EIF2A (PMID 20577697)

Lipstatin analog binds to protein:
- FASN (PMID 20577697)

Interactions in context:
- lipstatin analog results in increased cleavage of and results in increased activity of CASP8 protein (PMID 20577697)
